S-adenosyl-L-methionine biosynthesis in Microcystis aeruginosa (strain NIES-843 / IAM M-2473)

Class: Amino-acid biosynthesis

Sub-pathway: S-adenosyl-L-methionine from L-methionine
Step 1 of 1: S-adenosylmethionine synthase, gene metK (MAE_45970), UniProt B0JUH1, EC 2.5.1.6
  L-methionine + ATP + H2O = S-adenosyl-L-methionine + phosphate + diphosphate [RHEA:21080]
  Cofactors: Mg(2+), K(+)
  Location: Cytoplasm
  Function: Catalyzes the formation of S-adenosylmethionine (AdoMet) from methionine and ATP. The overall synthetic reaction is composed of two sequential steps, AdoMet formation and the subsequent tripolyphosphate hydrolysis which occurs prior to release of AdoMet from the enzyme.
  Evidence for the pathway: by sequence model
